# WKYMVm
Type: chemical
Organism: Homo sapiens
Identifier: CID:457933

Targets:
- WKYMVm (chemical) up-regulates the activity of FPR2 by chemical activation. PMID 31160049